L-cysteine biosynthesis III (from L-homocysteine) (MetaCyc pathway; reactions matched in BKMS-react)

1. L-serine + L-homocysteine = L-cystathionine + H2O
   enzyme: cystathionine beta-synthase (EC 4.2.1.22) [Homo sapiens CBS; Mus musculus Cbs; Saccharomyces cerevisiae S288C CYS4]; cysteine synthase (EC 2.5.1.47) [Saccharomyces cerevisiae S288C MET17, MCY1, HSU1; Escherichia coli K-12 cysK, cysM; Arabidopsis thaliana DES1, CYSC1, CYSD1, CYSD2, OASA1, OASC, OASB; Bacillus subtilis subsp. subtilis str. 168 cysK, ytkP]
   note: multi-step reaction (hydro-lyase, L-homocysteine-lyase); natural substrates, multi-step reaction
   ids: KEGG R01289,R01290; MetaCyc CYSTATHIONINE-BETA-SYNTHASE-RXN; SABIO-RK 1504,1505; BRENDA BR406
2. L-cystathionine + H2O = L-cysteine + 2-oxobutanoate + NH3
   enzyme: cystathionine gamma-lyase (EC 4.4.1.1) [Homo sapiens CTH; Mus musculus Cth; Saccharomyces cerevisiae S288C CYS3; Arabidopsis thaliana DES1; Bacillus subtilis subsp. subtilis str. 168 mccB]; cystathionine gamma-synthase (EC 2.5.1.48) [Saccharomyces cerevisiae S288C STR2, YML082W; Escherichia coli K-12 metB]
   note: multi-step reaction (see R08632+R08637); natural substrates, multi-step reaction
   ids: KEGG R01001; MetaCyc RXN-15130; SABIO-RK 1294; BRENDA BR3435
Gene names in square brackets are Swiss-Prot proteins with that EC number.